AMP biosynthesis via de novo pathway in Zea mays (Maize)

Class: Purine metabolism

Sub-pathway: AMP from IMP
Step 1 of 2: Adenylosuccinate synthetase, chloroplastic, gene PURA, UniProt O24578, EC 6.3.4.4
  IMP + L-aspartate + GTP = N(6)-(1,2-dicarboxyethyl)-AMP + GDP + phosphate + 2 H(+) [RHEA:15753]
  Cofactors: Mg(2+)
  Location: Plastid, chloroplast
  Evidence for the pathway: by sequence model
